Down-Regulation of Gli Transcription Factor Leads to the Inhibition of Migration and Invasion of Ovarian Cancer Cells via Integrin B4-Mediated FAK Signaling
Down-Regulation of Gli Transcription Factor Leads to the Inhibition of Migration and Invasion of Ovarian Cancer Cells via Integrin β4-Mediated FAK Signaling. Qi Chen, et al. PLoS One. 2014;9(2):e88386. PMC3922814, F6

Proposed role of Hh signaling activation involving ITGB4/FAK dependent signaling pathway.

Candidate Homo sapiens genes, from OCR of the figure and alias matching: PTK2, DHH, BHLHE23, IHH, SHH
